MetaCyc pathway: esculetin modification

7 reactions in ModelSEED biochemistry, ordered through shared intermediates.

1. rxn32667 | RXN-9263 | S-Adenosyl-L-methionine + Esculetin <=> S-Adenosyl-homocysteine + H+ + Scopoletin
2. rxn41347 | unnamed reaction | UDP-glucose + Esculetin => UDP + H+ + Esculin | dG'0 -18.4 +/- 0.5 kcal/mol (eQuilibrator)
3. rxn44656 | flavonol-3-O-glucosyltransferase | UDP-glucose + Esculetin => UDP + H+ + 3-O-beta-D-glucosyl-esculetin | dG'0 -18.5 +/- 0.5 kcal/mol (eQuilibrator)
4. rxn46355 | hydroxycinnamte-4-beta-glucosyltransferase | UDP-glucose + Esculetin => UDP + H+ + 4-O-beta-D-glucosyl-esculetin | dG'0 -18.6 +/- 0.5 kcal/mol (eQuilibrator)
5. rxn46814 | unnamed reaction | S-Adenosyl-L-methionine + Esculetin <=> S-Adenosyl-homocysteine + H+ + Isoscopoletin
6. rxn44476 | esculetin-O-methyltransferase | S-Adenosyl-L-methionine + Isoscopoletin <=> S-Adenosyl-homocysteine + H+ + Scoparone
7. rxn48128 | cichoriin transglucosylase (6-O-glucosyltransferase activity) | D-Glucose + Esculetin => H2O + Esculin | dG'0 -13.7 +/- 0.4 kcal/mol (eQuilibrator)

Classes: Coumarin Biosynthesis; Phenylpropanoid Derivative Biosynthesis; Secondary Metabolite Biosynthesis